Organism: Danio rerio
Source: miRTarBase
Content: experimentally tested microRNA to target interactions; genes are those of the organism named

Repressed targets with strong evidence (1):
- cdc42se1 (CDC42 small effector 1): Luciferase reporter assay, Western blotting, qRT-PCR; PMID 31742346

microRNA: dre-miR-202-5p
